A KEGG reference pathway (all organisms) (part 3 of 3)

Other orthologs on the map
- 17beta-estradiol 17-dehydrogenase / 3alpha(17beta)-hydroxysteroid dehydrogenase (NAD+) / 3-oxoacyl-[acyl-carrier protein] reductase alpha subunit (HSD17B8, K13370) [EC 1.1.1.62, 1.1.1.239]: human HSD17B8

Other compounds on the map
- Acyl-carrier protein (C00229)

This pathway is Fatty acid biosynthesis.
KEGG reference pathway map00061

Modules
- beta-Oxidation, acyl-CoA synthesis (M00086)
- Fatty acid biosynthesis, initiation (M00082)
- Fatty acid biosynthesis, elongation (M00083)
- Fatty acid biosynthesis in mitochondria, animals (M00873)
- Fatty acid biosynthesis in mitochondria, fungi (M00874)

Related pathways
- Citrate cycle (TCA cycle) (map00020)
- Fatty acid elongation (map00062)
- Fatty acid degradation (map00071)
- Mycolic acid biosynthesis (map00074)
- beta-Alanine metabolism (map00410)
- Glycerolipid metabolism (map00561)
- Glycerophospholipid metabolism (map00564)
- Pyruvate metabolism (map00620)
- Lipoic acid metabolism (map00785)

Cross-references
- GO: 0006633

References
- Salas JJ and Ohlrogge JB. Characterization of substrate specificity of plant FatA and FatB acyl-ACP thioesterases. Arch Biochem Biophys 403:25-34 (2002) doi:10.1016/S0003-9861(02)00017-6
- Zhang YM et al. The application of computational methods to explore the diversity and structure of bacterial fatty acid synthase. J Lipid Res 44:1-10 (2003) doi:10.1194/jlr.R200016-JLR200
- Voelker T and Kinney AJ. VARIATIONS IN THE BIOSYNTHESIS OF SEED-STORAGE LIPIDS. Annu Rev Plant Physiol Plant Mol Biol 52:335-361 (2001) doi:10.1146/annurev.arplant.52.1.335
- Barker GC et al. Novel insights into seed fatty acid synthesis and modification pathways from genetic diversity and quantitative trait Loci analysis of the Brassica C genome. Plant Physiol 144:1827-42 (2007) doi:10.1104/pp.107.096172
- Bowman CE and Wolfgang MJ. Role of the malonyl-CoA synthetase ACSF3 in mitochondrial metabolism. Adv Biol Regul 71:34-40 (2019) doi:10.1016/j.jbior.2018.09.002
- Venkatesan R et al. Insights into mitochondrial fatty acid synthesis from the structure of heterotetrameric 3-ketoacyl-ACP reductase/3R-hydroxyacyl-CoA dehydrogenase. Nat Commun 5:4805 (2014) doi:10.1038/ncomms5805
- Hiltunen JK et al. Mitochondrial fatty acid synthesis--an adopted set of enzymes making a pathway of major importance for the cellular metabolism. Prog Lipid Res 49:27-45 (2010) doi:10.1016/j.plipres.2009.08.001
- Kastaniotis AJ et al. Mitochondrial fatty acid synthesis, fatty acids and mitochondrial physiology. Biochim Biophys Acta Mol Cell Biol Lipids 1862:39-48 (2017) doi:10.1016/j.bbalip.2016.08.011
- PubMed ids linked to this entry: 11337402, 12061798, 12518017, 17573542, 19686777, 25203508, 27553474, 30201289
